SynGO synapse annotation of Map1b
GO-CAM causal activity model. Organism: Mus musculus.
Rationale: "MAP1B is present in some but not all dendritic spines. Dynamic MTs and MT-binding proteins have been recently detected in dendritic spines of mature neurons (32, 33, 34). Hence, we examined the detailed subcellular distribution of MAP1B in mature dendrites. Immunostaining of 21 DIV hippocampal neurons with antibodies directed against MAP1B (N19) and HMW-MAP2 (as a dendritic marker) revealed that MAP1B predominantly localized within the dendritic compartment (Fig. 2, A-D). However, immunostaining using anti-MAP1B (N19) and phalloidin (which targets F-actin and was used as a marker of dendritic spines and filopodia) demonstrated that MAP1B was occasionally observed in a small fraction of the dendritic protrusions (arrowhead in Fig. 2, E-G), colocalizing with F-actin (Fig. 2G). These F-actin-positive structures fulfilled the morphological and morphometric criteria to be considered dendritic spines. Immunostaining of MAP1B knock-out neurons was performed as a negative control (Fig. 2, H-J).". Experimental description: M&M: "Cultures of dissociated hippocampal pyramidal cells from wild type (WT) and MAP1B knock-out (KO) mouse embryonic brains were prepared as previously described" antibody: goat Ab against MAP1B (N-19, 1:2000; Santa Cruz Biotechnology)

Annotated activities:
1. activity of Map1b [PMID 21984824]
   occurs in: postsynapse (part of glutamatergic synapse (part of hippocampal formation)) [PMID 21984824]

Gene products: Map1b